COL20A1 (collagen, type XX, alpha 1)
Signalling relations curated in SPIKE. Organism: Homo sapiens.

- Interacts with: TEX11 (Y2H) [PMID 16189514, 17145710]